iS_1188: Cell Envelope Biosynthesis
Organism: Shigella flexneri 2a str. 2457T
132 reactions and 50 genes.

reaction | equation | compartment | EC | gene rule | PMID
3OAR40: 3-oxoacyl-[acyl-carrier-protein] reductase (n-C4:0) | Acetoacetyl-ACP + H+ + NADPH ⇌ (3R)-3-Hydroxyacyl-[acyl-carrier protein] + NADP+ | cytosol | 1.1.1.100 | fabG [S1177] | -
3HAD40: 3-hydroxyacyl-[acyl-carrier-protein] dehydratase (n-C4:0) | (3R)-3-Hydroxyacyl-[acyl-carrier protein] → But-2-enoyl-[acyl-carrier protein] + H2O | cytosol | 4.2.1.58 | fabA [S1020] or fabZ [S0173] | -
EAR40x: Enoyl-[acyl-carrier-protein] reductase (NADH) (n-C4:0) | But-2-enoyl-[acyl-carrier protein] + H+ + NADH → Butyryl-ACP (n-C4:0ACP) + NAD+ | cytosol | 2.3.1.- | fabI [S1375] | -
3OAS60: 3-oxoacyl-[acyl-carrier-protein] synthase (n-C6:0) | Butyryl-ACP (n-C4:0ACP) + H+ + Malonyl-[acyl-carrier protein] → 3-Oxohexanoyl-[acyl-carrier protein] + Acyl carrier protein + CO2 | cytosol | 2.3.1.86 | fabF [S1179] or fabB [S2534] | -
3OAR60: 3-oxoacyl-[acyl-carrier-protein] reductase (n-C6:0) | 3-Oxohexanoyl-[acyl-carrier protein] + H+ + NADPH ⇌ (R)-3-Hydroxyhexanoyl-[acyl-carrier protein] + NADP+ | cytosol | 2.3.1.86, 2.3.1.-, 2.3.1.85, 1.1.1.100 | fabG [S1177] | -
3HAD60: 3-hydroxyacyl-[acyl-carrier-protein] dehydratase (n-C6:0) | (R)-3-Hydroxyhexanoyl-[acyl-carrier protein] → H2O + Trans-Hex-2-enoyl-[acyl-carrier protein] | cytosol | 2.3.1.85, 4.2.1.58, 2.3.1.86, 4.2.1.59, 2.3.1.- | fabA [S1020] or fabZ [S0173] | -
EAR60x: Enoyl-[acyl-carrier-protein] reductase (NADH) (n-C6:0) | H+ + NADH + Trans-Hex-2-enoyl-[acyl-carrier protein] → Hexanoyl-ACP (n-C6:0ACP) + NAD+ | cytosol | 2.3.1.- | fabI [S1375] | -
3OAS80: 3-oxoacyl-[acyl-carrier-protein] synthase (n-C8:0) | H+ + Hexanoyl-ACP (n-C6:0ACP) + Malonyl-[acyl-carrier protein] → 3-Oxooctanoyl-[acyl-carrier protein] + Acyl carrier protein + CO2 | cytosol | 2.3.1.86 | fabB [S2534] or fabF [S1179] | -
3OAR80: 3-oxoacyl-[acyl-carrier-protein] reductase (n-C8:0) | 3-Oxooctanoyl-[acyl-carrier protein] + H+ + NADPH ⇌ (R)-3-Hydroxyoctanoyl-[acyl-carrier protein] + NADP+ | cytosol | 2.3.1.86, 2.3.1.-, 2.3.1.85, 1.1.1.100 | fabG [S1177] | -
3HAD80: 3-hydroxyacyl-[acyl-carrier-protein] dehydratase (n-C8:0) | (R)-3-Hydroxyoctanoyl-[acyl-carrier protein] → H2O + Trans-Oct-2-enoyl-[acyl-carrier protein] | cytosol | 2.3.1.85, 4.2.1.58, 2.3.1.86, 4.2.1.61, 4.2.1.59, 2.3.1.- | fabA [S1020] or fabZ [S0173] | -
EAR80x: Enoyl-[acyl-carrier-protein] reductase (NADH) (n-C8:0) | H+ + NADH + Trans-Oct-2-enoyl-[acyl-carrier protein] → NAD+ + Octanoyl-ACP (n-C8:0ACP) | cytosol | 2.3.1.- | fabI [S1375] | -
3OAS100: 3-oxoacyl-[acyl-carrier-protein] synthase (n-C10:0) | H+ + Malonyl-[acyl-carrier protein] + Octanoyl-ACP (n-C8:0ACP) → 3-Oxodecanoyl-[acyl-carrier protein] + Acyl carrier protein + CO2 | cytosol | 2.3.1.86 | fabB [S2534] or fabF [S1179] | -
3OAR100: 3-oxoacyl-[acyl-carrier-protein] reductase (n-C10:0) | 3-Oxodecanoyl-[acyl-carrier protein] + H+ + NADPH ⇌ (R)-3-Hydroxydecanoyl-[acyl-carrier protein] + NADP+ | cytosol | 2.3.1.86, 2.3.1.-, 2.3.1.85, 1.1.1.100 | fabG [S1177] | -
3HAD100: 3-hydroxyacyl-[acyl-carrier-protein] dehydratase (n-C10:0) | (R)-3-Hydroxydecanoyl-[acyl-carrier protein] → H2O + Trans-Dec-2-enoyl-[acyl-carrier protein] | cytosol | 2.3.1.85, 4.2.1.58, 4.2.1.60, 2.3.1.86, 4.2.1.61, 4.2.1.59, 2.3.1.- | fabA [S1020] or fabZ [S0173] | -
EAR100x: Enoyl-[acyl-carrier-protein] reductase (NADH) (n-C10:0) | H+ + NADH + Trans-Dec-2-enoyl-[acyl-carrier protein] → Decanoyl-ACP (n-C10:0ACP) + NAD+ | cytosol | 2.3.1.- | fabI [S1375] | -
3OAS120: 3-oxoacyl-[acyl-carrier-protein] synthase (n-C12:0) | Decanoyl-ACP (n-C10:0ACP) + H+ + Malonyl-[acyl-carrier protein] → 3-Oxododecanoyl-[acyl-carrier protein] + Acyl carrier protein + CO2 | cytosol | 2.3.1.86 | fabF [S1179] or fabB [S2534] | -
3OAR120: 3-oxoacyl-[acyl-carrier-protein] reductase (n-C12:0) | 3-Oxododecanoyl-[acyl-carrier protein] + H+ + NADPH ⇌ (R)-3-Hydroxydodecanoyl-[acyl-carrier protein] + NADP+ | cytosol | 2.3.1.86, 2.3.1.-, 2.3.1.85, 1.1.1.100 | fabG [S1177] | -
3HAD120: 3-hydroxyacyl-[acyl-carrier-protein] dehydratase (n-C12:0) | (R)-3-Hydroxydodecanoyl-[acyl-carrier protein] → H2O + Trans-Dodec-2-enoyl-[acyl-carrier protein] | cytosol | 2.3.1.85, 4.2.1.58, 4.2.1.60, 2.3.1.86, 4.2.1.61, 4.2.1.59, 2.3.1.- | fabZ [S0173] or fabA [S1020] | -
EAR120x: Enoyl-[acyl-carrier-protein] reductase (NADH) (n-C12:0) | H+ + NADH + Trans-Dodec-2-enoyl-[acyl-carrier protein] → Dodecanoyl-ACP (n-C12:0ACP) + NAD+ | cytosol | 2.3.1.- | fabI [S1375] | -
3OAS140: 3-oxoacyl-[acyl-carrier-protein] synthase (n-C14:0) | Dodecanoyl-ACP (n-C12:0ACP) + H+ + Malonyl-[acyl-carrier protein] → 3-Oxotetradecanoyl-[acyl-carrier protein] + Acyl carrier protein + CO2 | cytosol | 2.3.1.86 | fabB [S2534] or fabF [S1179] | -
3OAR140: 3-oxoacyl-[acyl-carrier-protein] reductase (n-C14:0) | 3-Oxotetradecanoyl-[acyl-carrier protein] + H+ + NADPH ⇌ (R)-3-Hydroxytetradecanoyl-[acyl-carrier protein] + NADP+ | cytosol | 2.3.1.86, 2.3.1.-, 2.3.1.85, 1.1.1.100 | fabG [S1177] | -
3HAD140: 3-hydroxyacyl-[acyl-carrier-protein] dehydratase (n-C14:0) | (R)-3-Hydroxytetradecanoyl-[acyl-carrier protein] → H2O + Trans-Tetradec-2-enoyl-[acyl-carrier protein] | cytosol | 2.3.1.85, 2.3.1.86, 4.2.1.61, 4.2.1.59, 2.3.1.- | fabA [S1020] or fabZ [S0173] | -
EAR140x: Enoyl-[acyl-carrier-protein] reductase (NADH) (n-C14:0) | H+ + NADH + Trans-Tetradec-2-enoyl-[acyl-carrier protein] → Myristoyl-ACP (n-C14:0ACP) + NAD+ | cytosol | 2.3.1.- | fabI [S1375] | -
3OAS160: 3-oxoacyl-[acyl-carrier-protein] synthase (n-C16:0) | H+ + Malonyl-[acyl-carrier protein] + Myristoyl-ACP (n-C14:0ACP) → 3-Oxohexadecanoyl-[acyl-carrier protein] + Acyl carrier protein + CO2 | cytosol | 2.3.1.86 | fabB [S2534] or fabF [S1179] | -
3OAR160: 3-oxoacyl-[acyl-carrier-protein] reductase (n-C16:0) | 3-Oxohexadecanoyl-[acyl-carrier protein] + H+ + NADPH ⇌ R-3-hydroxypalmitoyl-[acyl-carrier protein] + NADP+ | cytosol | 2.3.1.86, 2.3.1.-, 2.3.1.85, 1.1.1.100 | fabG [S1177] | -
3HAD160: 3-hydroxyacyl-[acyl-carrier-protein] dehydratase (n-C16:0) | R-3-hydroxypalmitoyl-[acyl-carrier protein] → H2O + Trans-Hexadec-2-enoyl-[acyl-carrier protein] | cytosol | 2.3.1.85, 2.3.1.86, 4.2.1.61, 4.2.1.59, 2.3.1.- | fabA [S1020] or fabZ [S0173] | -
EAR160x: Enoyl-[acyl-carrier-protein] reductase (NADH) (n-C16:0) | H+ + NADH + Trans-Hexadec-2-enoyl-[acyl-carrier protein] → NAD+ + Palmitoyl-ACP (n-C16:0ACP) | cytosol | 1.3.1.9 | fabI [S1375] | -
3OAS180: 3-oxoacyl-[acyl-carrier-protein] synthase (n-C18:0) | H+ + Malonyl-[acyl-carrier protein] + Palmitoyl-ACP (n-C16:0ACP) → 3-Oxooctadecanoyl-[acyl-carrier protein] + Acyl carrier protein + CO2 | cytosol | 2.3.1.41 | fabF [S1179] or fabB [S2534] | -
3OAR180: 3-oxoacyl-[acyl-carrier-protein] reductase (n-C18:0) | 3-Oxooctadecanoyl-[acyl-carrier protein] + H+ + NADPH ⇌ (R)-3-Hydroxyoctadecanoyl-[acyl-carrier protein] + NADP+ | cytosol | 1.1.1.100 | fabG [S1177] | -
3HAD180: 3-hydroxyacyl-[acyl-carrier-protein] dehydratase (n-C18:0) | (R)-3-Hydroxyoctadecanoyl-[acyl-carrier protein] → H2O + Trans-octadec-2-enoyl-[acyl-carrier protein] | cytosol | 4.2.1.61, 4.2.1.-, 2.3.1.- | fabA [S1020] or fabZ [S0173] | -
EAR180x: Enoyl-[acyl-carrier-protein] reductase (NADH) (n-C18:0) | H+ + NADH + Trans-octadec-2-enoyl-[acyl-carrier protein] → NAD+ + Octadecanoyl-ACP (n-C18:0ACP) | cytosol | 1.3.1.9 | fabI [S1375] | -
EAR180y: Enoyl-[acyl-carrier-protein] reductase (NADPH) (n-C18:0) | H+ + NADPH + Trans-octadec-2-enoyl-[acyl-carrier protein] → NADP+ + Octadecanoyl-ACP (n-C18:0ACP) | cytosol | 1.3.1.10 | fabI [S1375] | -
AACPS1: Acyl-[acyl-carrier-protein] synthetase (n-C14:0) | Acyl carrier protein + ATP + Tetradecanoate (n-C14:0) → AMP + Myristoyl-ACP (n-C14:0ACP) + Diphosphate | cytosol | 6.2.1.20 | aas [S3044] and acpP [S1178] | -
FA140ACPHi: Fatty-acyl-ACP hydrolase | H2O + Myristoyl-ACP (n-C14:0ACP) → Acyl carrier protein + H+ + Tetradecanoate (n-C14:0) | cytosol | 3.1.2.14 | acpH | -
AACPS2: Acyl-[acyl-carrier-protein] synthetase  (n-C14:1) | Acyl carrier protein + ATP + Tetradecenoate (n-C14:1) → AMP + Diphosphate + Cis-tetradec-7-enoyl-[acyl-carrier protein] (n-C14:1) | cytosol | 6.2.1.20 | aas [S3044] and acpP [S1178] | -
3OAS161: 3-oxoacyl-[acyl-carrier-protein] synthase (n-C16:1) | H+ + Malonyl-[acyl-carrier protein] + Cis-tetradec-7-enoyl-[acyl-carrier protein] (n-C14:1) → 3-oxo-cis-palm-9-eoyl-[acyl-carrier protein] + Acyl carrier protein + CO2 | cytosol | 2.3.1.41 | fabB [S2534] | -
3OAR161: 3-oxoacyl-[acyl-carrier-protein] reductase (n-C16:1) | 3-oxo-cis-palm-9-eoyl-[acyl-carrier protein] + H+ + NADPH → (R)-3-hydroxy-cis-palm-9-eoyl-[acyl-carrier protein] + NADP+ | cytosol | 1.1.1.100 | fabG [S1177] | -
3HAD161: 3-hydroxyacyl-[acyl-carrier-protein] dehydratase (n-C16:1) | (R)-3-hydroxy-cis-palm-9-eoyl-[acyl-carrier protein] → H2O + Trans-3-cis-9-palmitoleoyl-[acyl-carrier protein] | cytosol | 4.2.1.61 | fabZ [S0173] or fabA [S1020] | -
EAR161x: Enoyl-[acyl-carrier-protein] reductase (NADH) (n-C16:1) | H+ + NADH + Trans-3-cis-9-palmitoleoyl-[acyl-carrier protein] → Cis-hexadec-9-enoyl-[acyl-carrier protein] (n-C16:1) + NAD+ | cytosol | 1.3.1.9 | fabI [S1375] | -
3OAS181: 3-oxoacyl-[acyl-carrier-protein] synthase (n-C18:1) | H+ + Cis-hexadec-9-enoyl-[acyl-carrier protein] (n-C16:1) + Malonyl-[acyl-carrier protein] → 3-oxo-cis-vacc-11-enoyl-[acyl-carrier protein] + Acyl carrier protein + CO2 | cytosol | 2.3.1.179 | fabF [S1179] | -
3OAR181: 3-oxoacyl-[acyl-carrier-protein] reductase (n-C18:1) | 3-oxo-cis-vacc-11-enoyl-[acyl-carrier protein] + H+ + NADPH → (R)-3-hydroxy-cis-vacc-11-enoyl-[acyl-carrier protein] + NADP+ | cytosol | 1.1.1.100 | fabG [S1177] | -
3HAD181: 3-hydroxyacyl-[acyl-carrier-protein] dehydratase (n-C18:1) | (R)-3-hydroxy-cis-vacc-11-enoyl-[acyl-carrier protein] → H2O + Trans-3-cis-11-vacceoyl-[acyl-carrier protein] | cytosol | 4.2.1.61 | fabA [S1020] or fabZ [S0173] | -
EAR181x: Enoyl-[acyl-carrier-protein] reductase (NADH) (n-C18:1) | H+ + NADH + Trans-3-cis-11-vacceoyl-[acyl-carrier protein] → NAD+ + Cis-octadec-11-enoyl-[acyl-carrier protein] (n-C18:1) | cytosol | 1.3.1.9 | fabI [S1375] | -
EAR181y: Enoyl-[acyl-carrier-protein] reductase (NADPH) (n-C18:1) | H+ + NADPH + Trans-3-cis-11-vacceoyl-[acyl-carrier protein] → NADP+ + Cis-octadec-11-enoyl-[acyl-carrier protein] (n-C18:1) | cytosol | 1.3.1.10 | fabI [S1375] | -
AACPS3: Acyl-[acyl-carrier-protein] synthetase  (n-C16:0) | Acyl carrier protein + ATP + Hexadecanoate (n-C16:0) → AMP + Palmitoyl-ACP (n-C16:0ACP) + Diphosphate | cytosol | 6.2.1.20 | aas [S3044] and acpP [S1178] | -
FA160ACPHi: Fatty-acyl-ACP hydrolase | H2O + Palmitoyl-ACP (n-C16:0ACP) → Acyl carrier protein + H+ + Hexadecanoate (n-C16:0) | cytosol | 3.1.2.14 | acpH | -
AACPS4: Acyl-[acyl-carrier-protein] synthetase  (n-C16:1) | Acyl carrier protein + ATP + Hexadecenoate (n-C16:1) → AMP + Cis-hexadec-9-enoyl-[acyl-carrier protein] (n-C16:1) + Diphosphate | cytosol | - | aas [S3044] and acpP [S1178] | -
FA161ACPHi: Fatty-acyl-ACP hydrolase | H2O + Cis-hexadec-9-enoyl-[acyl-carrier protein] (n-C16:1) → Acyl carrier protein + H+ + Hexadecenoate (n-C16:1) | cytosol | 3.1.2.14 | acpH | -
AACPS5: Acyl-[acyl-carrier-protein] synthetase  (n-C18:1) | Acyl carrier protein + ATP + Octadecenoate (n-C18:1) → AMP + Cis-octadec-11-enoyl-[acyl-carrier protein] (n-C18:1) + Diphosphate | cytosol | - | aas [S3044] and acpP [S1178] | -
AACPS6: Acyl-[acyl-carrier-protein] synthetase  (n-C18:0) | Acyl carrier protein + ATP + Octadecanoate (n-C18:0) → AMP + Octadecanoyl-ACP (n-C18:0ACP) + Diphosphate | cytosol | 6.2.1.20 | aas [S3044] and acpP [S1178] | -
AACPS7: Acyl-[acyl-carrier-protein] synthetase  (n-C12:0) | Acyl carrier protein + ATP + Dodecanoate (n-C12:0) → AMP + Dodecanoyl-ACP (n-C12:0ACP) + Diphosphate | cytosol | 6.2.1. | aas [S3044] and acpP [S1178] | -
FA120ACPHi: Fatty-acyl-ACP hydrolase | Dodecanoyl-ACP (n-C12:0ACP) + H2O → Acyl carrier protein + Dodecanoate (n-C12:0) + H+ | cytosol | 3.1.2.21 | acpH | -
AACPS8: Acyl-[acyl-carrier-protein] synthetase  (n-C10:0) | Acyl carrier protein + ATP + Decanoate (n-C10:0) → AMP + Decanoyl-ACP (n-C10:0ACP) + Diphosphate | cytosol | 6.2.1.20 | aas [S3044] and acpP [S1178] | -
FA100ACPHi: Fatty-acyl-ACP hydrolase | Decanoyl-ACP (n-C10:0ACP) + H2O → Acyl carrier protein + Decanoate (n-C10:0) + H+ | cytosol | 3.1.2.21 | acpH | -
AACPS9: Acyl-[acyl-carrier-protein] synthetase  (n-C8:0) | Acyl carrier protein + ATP + Octanoate (n-C8:0) → AMP + Octanoyl-ACP (n-C8:0ACP) + Diphosphate | cytosol | 6.2.1. | aas [S3044] and acpP [S1178] | -
FA80ACPHi: Fatty-acyl-ACP hydrolase | H2O + Octanoyl-ACP (n-C8:0ACP) → Acyl carrier protein + H+ + Octanoate (n-C8:0) | cytosol | 3.1.2.21 | acpH | -
EAR161y: Enoyl-[acyl-carrier-protein] reductase (NADPH) (n-C16:1) | H+ + NADPH + Trans-3-cis-9-palmitoleoyl-[acyl-carrier protein] → Cis-hexadec-9-enoyl-[acyl-carrier protein] (n-C16:1) + NADP+ | cytosol | 1.3.1.10 | fabI [S1375] | -
FA141ACPHi: Fatty-acyl-ACP hydrolase | H2O + Cis-tetradec-7-enoyl-[acyl-carrier protein] (n-C14:1) → Acyl carrier protein + H+ + Tetradecenoate (n-C14:1) | cytosol | 3.1.2.14 | acpH | -
EAR160y: Enoyl-[acyl-carrier-protein] reductase (NADPH) (n-C16:0) | H+ + NADPH + Trans-Hexadec-2-enoyl-[acyl-carrier protein] → NADP+ + Palmitoyl-ACP (n-C16:0ACP) | cytosol | 1.3.1.10 | fabI [S1375] | -
EAR140y: Enoyl-[acyl-carrier-protein] reductase (NADPH) (n-C14:0) | H+ + NADPH + Trans-Tetradec-2-enoyl-[acyl-carrier protein] → Myristoyl-ACP (n-C14:0ACP) + NADP+ | cytosol | 2.3.1.86 | fabI [S1375] | -
EAR120y: Enoyl-[acyl-carrier-protein] reductase (NADPH) (n-C12:0) | H+ + NADPH + Trans-Dodec-2-enoyl-[acyl-carrier protein] → Dodecanoyl-ACP (n-C12:0ACP) + NADP+ | cytosol | 2.3.1.86 | fabI [S1375] | -
EAR100y: Enoyl-[acyl-carrier-protein] reductase (NADPH) (n-C10:0) | H+ + NADPH + Trans-Dec-2-enoyl-[acyl-carrier protein] → Decanoyl-ACP (n-C10:0ACP) + NADP+ | cytosol | 2.3.1.86 | fabI [S1375] | -
T2DECAI: Trans-2-decenoyl-ACP isomerase | Trans-Dec-2-enoyl-[acyl-carrier protein] ⇌ Cis-dec-3-enoyl-[acyl-carrier protein] (n-C10:1) | cytosol | - | fabA [S1020] | -
3OAS121: 3-oxoacyl-[acyl-carrier-protein] synthase (n-C12:1) | Cis-dec-3-enoyl-[acyl-carrier protein] (n-C10:1) + H+ + Malonyl-[acyl-carrier protein] → 3-oxo-cis-dodec-5-enoyl-[acyl-carrier protein] + Acyl carrier protein + CO2 | cytosol | 2.3.1.41 | fabB [S2534] | -
3OAR121: 3-oxoacyl-[acyl-carrier-protein] reductase (n-C12:1) | 3-oxo-cis-dodec-5-enoyl-[acyl-carrier protein] + H+ + NADPH → (R)-3-hydroxy-cis-dodec-5-enoyl-[acyl-carrier protein] + NADP+ | cytosol | 1.1.1.100 | fabG [S1177] | -
3HAD121: 3-hydroxyacyl-[acyl-carrier-protein] dehydratase (n-C12:1) | (R)-3-hydroxy-cis-dodec-5-enoyl-[acyl-carrier protein] → H2O + Trans-3-cis-5-dodecenoyl-[acyl-carrier protein] | cytosol | 4.2.1.61 | fabZ [S0173] or fabA [S1020] | -
EAR121x: Enoyl-[acyl-carrier-protein] reductase (NADH) (n-C12:1) | H+ + NADH + Trans-3-cis-5-dodecenoyl-[acyl-carrier protein] → Cis-dodec-5-enoyl-[acyl-carrier protein] (n-C12:1) + NAD+ | cytosol | 1.3.1.9 | fabI [S1375] | -
3OAS141: 3-oxoacyl-[acyl-carrier-protein] synthase (n-C14:1) | Cis-dodec-5-enoyl-[acyl-carrier protein] (n-C12:1) + H+ + Malonyl-[acyl-carrier protein] → 3-oxo-cis-myristol-7-eoyl-[acyl-carrier protein] + Acyl carrier protein + CO2 | cytosol | 2.3.1.41 | fabB [S2534] | -
3OAR141: 3-oxoacyl-[acyl-carrier-protein] reductase (n-C14:1) | 3-oxo-cis-myristol-7-eoyl-[acyl-carrier protein] + H+ + NADPH → (R)-3-hydroxy-cis-myristol-7-eoyl-[acyl-carrier protein] + NADP+ | cytosol | 1.1.1.100 | fabG [S1177] | -
3HAD141: 3-hydroxyacyl-[acyl-carrier-protein] dehydratase (n-C14:1) | (R)-3-hydroxy-cis-myristol-7-eoyl-[acyl-carrier protein] → H2O + Trans-3-cis-7-myristoleoyl-[acyl-carrier protein] | cytosol | 4.2.1.61 | fabA [S1020] or fabZ [S0173] | -
EAR141x: Enoyl-[acyl-carrier-protein] reductase (NADH) (n-C14:1) | H+ + NADH + Trans-3-cis-7-myristoleoyl-[acyl-carrier protein] → NAD+ + Cis-tetradec-7-enoyl-[acyl-carrier protein] (n-C14:1) | cytosol | 1.3.1.9 | fabI [S1375] | -
EAR141y: Enoyl-[acyl-carrier-protein] reductase (NADPH) (n-C14:1) | H+ + NADPH + Trans-3-cis-7-myristoleoyl-[acyl-carrier protein] → NADP+ + Cis-tetradec-7-enoyl-[acyl-carrier protein] (n-C14:1) | cytosol | 1.3.1.10 | fabI [S1375] | -
EAR121y: Enoyl-[acyl-carrier-protein] reductase (NADPH) (n-C12:1) | H+ + NADPH + Trans-3-cis-5-dodecenoyl-[acyl-carrier protein] → Cis-dodec-5-enoyl-[acyl-carrier protein] (n-C12:1) + NADP+ | cytosol | 1.3.1.10 | fabI [S1375] | -
EAR80y: Enoyl-[acyl-carrier-protein] reductase (NADPH) (n-C8:0) | H+ + NADPH + Trans-Oct-2-enoyl-[acyl-carrier protein] → NADP+ + Octanoyl-ACP (n-C8:0ACP) | cytosol | 2.3.1.86 | fabI [S1375] | -
EAR60y: Enoyl-[acyl-carrier-protein] reductase (NADPH) (n-C6:0) | H+ + NADPH + Trans-Hex-2-enoyl-[acyl-carrier protein] → Hexanoyl-ACP (n-C6:0ACP) + NADP+ | cytosol | 2.3.1.86 | fabI [S1375] | -
EAR40y: Enoyl-[acyl-carrier-protein] reductase (NADPH) (n-C4:0) | But-2-enoyl-[acyl-carrier protein] + H+ + NADPH → Butyryl-ACP (n-C4:0ACP) + NADP+ | cytosol | 2.3.1.86 | fabI [S1375] | -
ALAALAr: D-alanine-D-alanine ligase (reversible) | 2 D-Alanine + ATP ⇌ ADP + D-Alanyl-D-alanine + H+ + Phosphate | cytosol | 6.3.2.4 | ddlA [S0254] or ddlB [S0091] | -
UGMDDS: UDP-N-acetylmuramoyl-L-alanyl-D-glutamyl-meso-2,6-diaminopimeloyl-D-alanyl-D-alanine synthetase | D-Alanyl-D-alanine + ATP + UDP-N-acetylmuramoyl-L-alanyl-D-gamma-glutamyl-meso-2,6-diaminopimelate → ADP + H+ + Phosphate + UDP-N-acetylmuramoyl-L-alanyl-D-glutamyl-meso-2,6-diaminopimeloyl-D-alanyl-D-alanine | cytosol | 6.3.2.10 | murF [S0085] | -
PAPPT3: Phospho-N-acetylmuramoyl-pentapeptide-transferase (meso-2,6-diaminopimelate) | Undecaprenyl phosphate + UDP-N-acetylmuramoyl-L-alanyl-D-glutamyl-meso-2,6-diaminopimeloyl-D-alanyl-D-alanine → Undecaprenyl-diphospho-N-acetylmuramoyl-L-alanyl-D-glutamyl-meso-2,6-diaminopimeloyl-D-alanyl-D-alanine + UMP | cytosol | 2.7.8.13 | mraY [S0086] | -
UAGPT3: UDP-N-acetylglucosamine-N-acetylmuramyl-(pentapeptide)pyrophosphoryl-undecaprenol N-acetylglucosamine transferase | UDP-N-acetyl-D-glucosamine + Undecaprenyl-diphospho-N-acetylmuramoyl-L-alanyl-D-glutamyl-meso-2,6-diaminopimeloyl-D-alanyl-D-alanine → H+ + Undecaprenyl-diphospho-N-acetylmuramoyl-(N-acetylglucosamine)-L-ala-D-glu-meso-2,6-diaminopimeloyl-D-ala-D-ala + UDP | cytosol | 2.4.1.227 | murG [S0089] | -
FACOAL100t2pp: Fatty-acid-CoA ligase (decanoate transport via vectoral Co-A coupling) | ATP [cytosol] + CoA [cytosol] + Decanoate (n-C10:0) [periplasm] + H+ [periplasm] → AMP [cytosol] + Decanoyl-CoA (n-C10:0CoA) [cytosol] + H+ [cytosol] + Diphosphate [cytosol] | several | - | fadD [S1538] or ydiD [S1647] | -
FACOAE100: Fatty-acid-CoA thioesterase (decanoate) | Decanoyl-CoA (n-C10:0CoA) + H2O → CoA + Decanoate (n-C10:0) + H+ | cytosol | 3.1.2.2 | tesB [S0403] | -
FACOAL120t2pp: Fatty-acid-CoA ligase (dodecanoate transport via vectoral Co-A coupling) | ATP [cytosol] + CoA [cytosol] + Dodecanoate (n-C12:0) [periplasm] + H+ [periplasm] → AMP [cytosol] + Dodecanoyl-CoA (n-C12:0CoA) [cytosol] + H+ [cytosol] + Diphosphate [cytosol] | several | - | ydiD [S1647] or fadD [S1538] | -
FACOAE120: Fatty-acid-CoA thioesterase (dodecanoate) | Dodecanoyl-CoA (n-C12:0CoA) + H2O → CoA + Dodecanoate (n-C12:0) + H+ | cytosol | 3.1.2.2 | tesB [S0403] | -
FACOAL140t2pp: Fatty-acid-CoA ligase (tetradecanoate transport via vectoral Co-A coupling) | ATP [cytosol] + CoA [cytosol] + H+ [periplasm] + Tetradecanoate (n-C14:0) [periplasm] → AMP [cytosol] + H+ [cytosol] + Diphosphate [cytosol] + Tetradecanoyl-CoA (n-C14:0CoA) [cytosol] | several | - | ydiD [S1647] or fadD [S1538] | -
FACOAE140: Fatty-acid-CoA thioesterase (tetradecanoate) | H2O + Tetradecanoyl-CoA (n-C14:0CoA) → CoA + H+ + Tetradecanoate (n-C14:0) | cytosol | 3.1.2.2 | tesB [S0403] | -
FACOAL141t2pp: Fatty-acid-CoA ligase (tetradecenoate transport via vectoral Co-A coupling) | ATP [cytosol] + CoA [cytosol] + H+ [periplasm] + Tetradecenoate (n-C14:1) [periplasm] → AMP [cytosol] + H+ [cytosol] + Diphosphate [cytosol] + Tetradecenoyl-CoA (n-C14:1CoA) [cytosol] | several | - | ydiD [S1647] or fadD [S1538] | -
FACOAE141: Fatty-acid-CoA thioesterase (tetradecenoate) | H2O + Tetradecenoyl-CoA (n-C14:1CoA) → CoA + H+ + Tetradecenoate (n-C14:1) | cytosol | - | tesB [S0403] | -
FACOAL160t2pp: Fatty-acid-CoA ligase (hexadecanoate transport via vectoral Co-A coupling) | ATP [cytosol] + CoA [cytosol] + H+ [periplasm] + Hexadecanoate (n-C16:0) [periplasm] → AMP [cytosol] + H+ [cytosol] + Palmitoyl-CoA (n-C16:0CoA) [cytosol] + Diphosphate [cytosol] | several | - | ydiD [S1647] or fadD [S1538] | -
FACOAE160: Fatty-acid-CoA thioesterase (hexadecanoate) | H2O + Palmitoyl-CoA (n-C16:0CoA) → CoA + H+ + Hexadecanoate (n-C16:0) | cytosol | 3.1.2.22, 3.1.2.2 | tesB [S0403] | -
FACOAL161t2pp: Fatty-acid-CoA ligase (hexadecenoate transport via vectoral Co-A coupling) | ATP [cytosol] + CoA [cytosol] + H+ [periplasm] + Hexadecenoate (n-C16:1) [periplasm] → AMP [cytosol] + H+ [cytosol] + Hexadecenoyl-CoA (n-C16:1CoA) [cytosol] + Diphosphate [cytosol] | several | - | fadD [S1538] or ydiD [S1647] | -
FACOAE161: Fatty-acid-CoA thioesterase (hexadecenoate) | H2O + Hexadecenoyl-CoA (n-C16:1CoA) → CoA + H+ + Hexadecenoate (n-C16:1) | cytosol | - | tesB [S0403] | -
FACOAL180t2pp: Fatty-acid-CoA ligase (octadecanoate transport via vectoral Co-A coupling) | ATP [cytosol] + CoA [cytosol] + H+ [periplasm] + Octadecanoate (n-C18:0) [periplasm] → AMP [cytosol] + H+ [cytosol] + Diphosphate [cytosol] + Stearoyl-CoA (n-C18:0CoA) [cytosol] | several | - | ydiD [S1647] or fadD [S1538] | -
FACOAE180: Fatty-acid-CoA thioesterase (octadecanoate) | H2O + Stearoyl-CoA (n-C18:0CoA) → CoA + H+ + Octadecanoate (n-C18:0) | cytosol | 3.1.2.2 | tesB [S0403] | -
FACOAL181t2pp: Fatty-acid-CoA ligase (octadecenoate transport via vectoral Co-A coupling) | ATP [cytosol] + CoA [cytosol] + H+ [periplasm] + Octadecenoate (n-C18:1) [periplasm] → AMP [cytosol] + H+ [cytosol] + Octadecenoyl-CoA (n-C18:1CoA) [cytosol] + Diphosphate [cytosol] | several | - | fadD [S1538] or ydiD [S1647] | -
FACOAE181: Fatty-acid-CoA thioesterase (octadecenoate) | H2O + Octadecenoyl-CoA (n-C18:1CoA) → CoA + H+ + Octadecenoate (n-C18:1) | cytosol | - | tesB [S0403] | -
FACOAL60t2pp: Fatty-acid-CoA ligase (hexanoate transport via vectoral Co-A coupling) | ATP [cytosol] + CoA [cytosol] + H+ [periplasm] + Hexanoate (n-C6:0) [periplasm] → AMP [cytosol] + H+ [cytosol] + Hexanoyl-CoA (n-C6:0CoA) [cytosol] + Diphosphate [cytosol] | several | - | fadD [S1538] or ydiD [S1647] | -
FACOAE60: Fatty-acid-CoA thioesterase (hexanoate) | H2O + Hexanoyl-CoA (n-C6:0CoA) → CoA + H+ + Hexanoate (n-C6:0) | cytosol | - | tesB [S0403] | -
FACOAL80t2pp: Fatty-acid-CoA ligase (octanoate transport via vectoral Co-A coupling) | ATP [cytosol] + CoA [cytosol] + H+ [periplasm] + Octanoate (n-C8:0) [periplasm] → AMP [cytosol] + H+ [cytosol] + Octanoyl-CoA (n-C8:0CoA) [cytosol] + Diphosphate [cytosol] | several | - | fadD [S1538] or ydiD [S1647] | -
FACOAE80: Fatty-acid-CoA thioesterase (octanoate) | H2O + Octanoyl-CoA (n-C8:0CoA) → CoA + H+ + Octanoate (n-C8:0) | cytosol | - | tesB [S0403] | -
G1PACT: Glucosamine-1-phosphate N-acetyltransferase | Acetyl-CoA + D-Glucosamine 1-phosphate → N-Acetyl-D-glucosamine 1-phosphate + CoA + H+ | cytosol | 2.3.1.4, 2.3.1.157 | glmU [S3958] | -
UAGDP: UDP-N-acetylglucosamine diphosphorylase | N-Acetyl-D-glucosamine 1-phosphate + H+ + UTP → Diphosphate + UDP-N-acetyl-D-glucosamine | cytosol | 2.7.7.23 | glmU [S3958] | -
ACGAMT: UDP-N-acetylglucosamine:undecaprenylphosphate N-acetylglucosamine -1-phosphate transferase | UDP-N-acetyl-D-glucosamine + Undecaprenyl phosphate → UMP + Undecaprenyl diphospho N-acetyl-glucosamine | cytosol | - | rfe [S3902] | -
ACMAMUT: UDP-N-acetyl-D-mannosaminuronic acid transferase | UDP-N-acetyl-D-mannosaminouronate + Undecaprenyl diphospho N-acetyl-glucosamine → H+ + UDP + Undecaprenyl-diphospho-N-acetylglucosamine-N-acetylmannosaminuronate | cytosol | 2.4.1.180 | wecG [S3891] | -
AADDGT: DTDP-N-4-acetamido-4,6-dideoxy-D-galactose transferase | DTDP-4-acetamido-4,6-dideoxy-D-galactose + Undecaprenyl-diphospho-N-acetylglucosamine-N-acetylmannosaminuronate → DTDP + H+ + Undecaprenyl-diphospho N-acetylglucosamine-N-acetylmannosaminuronate-N-acetamido-4,6-dideoxy-D-galactose | cytosol | 2.4.1.325 | yifM [S3893] | -
UAG2E: UDP-N-acetylglucosamine 2-epimerase | UDP-N-acetyl-D-glucosamine ⇌ UDP-N-acetyl-D-mannosamine | cytosol | 5.1.3.14 | wecB [S3900] | -
UACMAMO: UDP-N-acetyl-D-mannosamine oxidoreductase | H2O + 2 NAD+ + UDP-N-acetyl-D-mannosamine → 3 H+ + 2 NADH + UDP-N-acetyl-D-mannosaminouronate | cytosol | 1.1.1.336 | wecC [S3899] | -
UAGCVT: UDP-N-acetylglucosamine 1-carboxyvinyltransferase | Phosphoenolpyruvate + UDP-N-acetyl-D-glucosamine → Phosphate + UDP-N-acetyl-3-O-(1-carboxyvinyl)-D-glucosamine | cytosol | 2.5.1.7 | murA [S3447] | -
UAPGR: UDP-N-acetylenolpyruvoylglucosamine reductase | H+ + NADPH + UDP-N-acetyl-3-O-(1-carboxyvinyl)-D-glucosamine → NADP+ + UDP-N-acetylmuramate | cytosol | 1.3.1.98 | murB [S3690] | -
UAMAS: UDP-N-acetylmuramoyl-L-alanine synthetase | L-Alanine + ATP + UDP-N-acetylmuramate → ADP + H+ + Phosphate + UDP-N-acetylmuramoyl-L-alanine | cytosol | 6.3.2.8 | murC [S0090] | -
UAMAGS: UDP-N-acetylmuramoyl-L-alanyl-D-glutamate synthetase | ATP + D-Glutamate + UDP-N-acetylmuramoyl-L-alanine → ADP + H+ + Phosphate + UDP-N-acetylmuramoyl-L-alanyl-D-glutamate | cytosol | 6.3.2.9 | murD [S0087] | -
UAAGDS: UDP-N-acetylmuramoyl-L-alanyl-D-glutamyl-meso-2,6-diaminopimelate synthetase | Meso-2,6-Diaminoheptanedioate + ATP + UDP-N-acetylmuramoyl-L-alanyl-D-glutamate → ADP + H+ + Phosphate + UDP-N-acetylmuramoyl-L-alanyl-D-gamma-glutamyl-meso-2,6-diaminopimelate | cytosol | 6.3.2.13 | murE [S0084] | -
G1PTT: Glucose-1-phosphate thymidylyltransferase | DTTP + D-Glucose 1-phosphate + H+ → DTDPglucose + Diphosphate | cytosol | 2.7.7.24 | rfbA [S2225] or rffH [S3897] | -
TDPGDH: DTDPglucose 4,6-dehydratase | DTDPglucose → DTDP-4-dehydro-6-deoxy-D-glucose + H2O | cytosol | 4.2.1.46 | rffG [S3898] or rfbB [S2227] | -
TDPAGTA: DTDP-4-amino-4,6-dideoxy-D-glucose transaminase | DTDP-4-dehydro-6-deoxy-D-glucose + L-Glutamate → 2-Oxoglutarate + DTDP-4-amino-4,6-dideoxy-D-galactose | cytosol | 2.6.1.59 | wecE [S3895] | -
TDPADGAT: DTDP-4-amino-4,6-dideoxy-D-glucose acetyltransferase | Acetyl-CoA + DTDP-4-amino-4,6-dideoxy-D-galactose → CoA + DTDP-4-acetamido-4,6-dideoxy-D-galactose + H+ | cytosol | 2.3.1.210 | wecD [S3896] | -
TDPDRE: DTDP-4-dehydrorhamnose 3,5-epimerase | DTDP-4-dehydro-6-deoxy-D-glucose → DTDP-4-dehydro-6-deoxy-L-mannose | cytosol | 5.1.3.13 | rfbC [S2223] | -
TDPDRR: DTDP-4-dehydrorhamnose reductase | DTDP-4-dehydro-6-deoxy-L-mannose + H+ + NADPH → DTDP-L-rhamnose + NADP+ | cytosol | 1.1.1.133 | rfbD [S2226] | -
GALUi: UTP-glucose-1-phosphate uridylyltransferase (irreversible) | D-Glucose 1-phosphate + H+ + UTP → Diphosphate + UDPglucose | cytosol | 2.7.7.9, 2.7.7.64 | galU [S1322] | -
GLUR: Glutamate racemase | D-Glutamate ⇌ L-Glutamate | cytosol | 5.1.1.3 | murI [S3695] | -
GF6PTA: Glutamine-fructose-6-phosphate transaminase | D-Fructose 6-phosphate + L-Glutamine → D-Glucosamine 6-phosphate + L-Glutamate | cytosol | 2.6.1.16 | glmS [S3959] | -
PGAMT: Phosphoglucosamine mutase | D-Glucosamine 1-phosphate ⇌ D-Glucosamine 6-phosphate | cytosol | 5.4.2.10 | mrsA [S3434] | -
MI1PP: Myo-inositol 1-phosphatase | H2O + 1D-myo-Inositol 1-phosphate → Myo-Inositol + Phosphate | cytosol | 3.1.3.25 | suhB [S2752] | -
UDCPDP: Undecaprenyl-diphosphatase | H2O + Undecaprenyl diphosphate → H+ + Phosphate + Undecaprenyl phosphate | cytosol | - | ybjG [S0837] or pgpB [S1365] or bacA [S3303] | -
UPLA4NT: Undecaprenyl phosphate 4-amino-4-deoxy L-arabinose synthase | Undecaprenyl phosphate + Uridine 5''-diphospho-{beta}-4-deoxy-4-amino-L-arabinose → Undecaprenyl phosphate-4-amino-4-deoxy-L-arabinose + UDP | cytosol | - | S2466 | -
UDCPDPpp: Undecaprenyl-diphosphatase (periplasm) | H2O + Undecaprenyl diphosphate → H+ + Phosphate + Undecaprenyl phosphate | periplasm | - | pgpB [S1365] or bacA [S3303] or ybjG [S0837] | -
GMAND: GDP-D-mannose dehydratase | GDP-D-mannose → GDP-4-dehydro-6-deoxy-D-mannose + H2O | cytosol | 4.2.1.47 | gmd [S2239] | -
GDMANE: GDP-4-dehydro-6-deoxy-D-mannose epimerase | GDP-4-dehydro-6-deoxy-D-mannose → GDP-4-oxo-L-fucose | cytosol | 5 | wcaG [S2238] | -
GOFUCR: GDP-4-oxo-L-fucose reductase | GDP-4-oxo-L-fucose + H+ + NADPH → GDP-L-fucose + NADP+ | cytosol | 1.1.1.271 | wcaG [S2238] | -
GDPMNH: GDP-mannose mannosyl hydrolase | GDP-D-mannose + H2O → GDP + H+ + D-Mannose | cytosol | - | wcaH [S2237] | -
GDPMNP: GDP-mannose phyrophosphatase | GDP-D-mannose + H2O → GMP + 2 H+ + D-Mannose 1-phosphate | cytosol | 3.6.1.-, 3.6.1.21 | yffH [S2660] | -
MAN1PT2: Mannose-1-phosphate guanylyltransferase (GDP) | GDP + H+ + D-Mannose 1-phosphate → GDP-D-mannose + Phosphate | cytosol | 2.7.7.22 | cpsB [S2235] | -

Genes: fabA, fabZ, fabG, fabB, fabF, rfe, wecG, aas, acpP, yifM, ddlA, ddlB, acpH, fabI, tesB, fadD, ydiD, glmU, rfbA, rffH, galU, murI, gmd, wcaG, wcaH, yffH, glmS, cpsB, suhB, mrsA, mraY, wecD, wecE, rfbD, rffG, rfbB, murF, murE, wecC, wecB, murA, murG, murD, murC, murB, ybjG, pgpB, bacA, rfbC, S2466